A biochemical reaction

Equation:
Liquiritigenin + 2-Oxoglutarate + Oxygen <=> Garbanzol + Succinate + CO2

Compounds:
* Oxygen (C00007, O2)
* CO2 (C00011, CO2)
* 2-Oxoglutarate (C00026, C5H6O5)
* Succinate (C00042, C4H6O4)
* Garbanzol (C09751, C15H12O5)
* Liquiritigenin (C09762, C15H12O4)

Substrate-product pairs:
* Garbanzol / Liquiritigenin (RC00230)

Pathways:
* Flavonoid biosynthesis (map00941)

Name of this reaction: flavanone,2-oxoglutarate:oxygen oxidoreductase (3-hydroxylating)
KEGG reaction R07996

Enzymes:
* flavanone 3-dioxygenase (EC 1.14.11.9)

Orthologs:
* naringenin 3-dioxygenase (F3H, K00475): Arabidopsis F3H
